enabled by CPX-1424 Scer CPX-1425 Scer
Organism: Saccharomyces cerevisiae S288C
Type: Gene Ontology causal activity model

Activities:
1. activity of CPX-1424 [direct assay: PMID 15469986]
   occurs in: microtubule [PMID 15469986]

2. activity of CPX-1425 [direct assay: PMID 15469986]
   occurs in: microtubule [PMID 15469986]

3. activity of CPX-1424 [direct assay: PMID 27146111]
   part of: microtubule polymerization [PMID 27146111]

4. GTP binding, enabled by CPX-1424 [direct assay: PMID 27146111]

5. GDP binding, enabled by CPX-1424 [direct assay: PMID 27146111]

Gene products: CPX-1424, CPX-1425